A KEGG ortholog group

This ortholog is endothelial cell-specific chemotaxis regulator.
KEGG ortholog K28539
Symbol: ECSCR

Genes in model organisms:
* Homo sapiens (human): ECSCR
* Rattus norvegicus (rat): Ecscr
